Reaction: H2O + Angiotensin II <-> Asp-Arg-Val-Tyr + Ile-His-Pro-Phe (SABIO-RK)
MetaNetX Reaction: MNXR172341

Mus musculus: meprin A (EC 3.4.24.18).
  - Angiotensin II + H2O => Ile-His-Pro-Phe + Asp-Arg-Val-Tyr; rate law Michaelis-Menten; pH 8.7; kcat 0.15 s^-1, kcat/Km(Angiotensin II) 200 M^-1 s^-1, concentration(unknown compound) 1.6e-08 M, Km(Angiotensin II) 0.00074 M